bisphenol A
Sinotaia quadrata, Comparative Toxicogenomics Database, MeSH C006780

Effects on cell and tissue processes:
- bisphenol A results in decreased glutathione biosynthetic process, in Gills (PMID 17881034)
- bisphenol A results in decreased glutathione biosynthetic process, in Gastrointestinal Tract (PMID 17881034)
- bisphenol A results in increased glutathione transferase activity, in Gills (PMID 17881034)
- bisphenol A results in increased glutathione transferase activity, in Gastrointestinal Tract (PMID 17881034)
